Regulator: STK33
Type: protein
Organism: Homo sapiens
Identifier: Q9BYT3
Protein name: Serine/threonine-protein kinase 33

Targets:
STK33 stabilizes AKAP3 by phosphorylation. PMID 37146716
STK33 stabilizes AKAP4 by phosphorylation. PMID 37146716
STK33 up-regulates the activity of MAPK1 by phosphorylation. PMID 30760631
STK33 up-regulates the activity of STK33 by phosphorylation. PMID 18811945
STK33 destabilizes HPD by phosphorylation at Thr382. PMID 31537781